Regulon: Lysine regulon
Organism: Haemophilus parasuis SH0165
Source: RegPrecise 3
Regulator type: RNA regulatory element
Size: 1 genes in 1 operons
Method: comparative genomics reconstruction; positions are relative to the first gene's start codon
Biological process: Lysine biosynthesis
Effector: Lysine
Regulator family: RF00168
Regulog: Lysine - Pasteurellales

Regulated operons:
Operon lysW
  Element: CAAATTGTAGAGGTG... at -297 (score 138.4)
  lysW (HAPS_1122): Predicted lysine transporter, NhaC family
